OTUD4: innate immunity interactions
Curated in InnateDB. Organism: Homo sapiens.

- GRK5 physically associates with OTUD4 (physical association). pull down, epithelial cell, breast adenocarcinoma cell line, PMID 22952844